Organism: Shigella flexneri

Member: Lipoprotein signal peptidase, gene lspA (SF0023), UniProt Q83MH1, EC 3.4.23.36
  Release of signal peptides from bacterial membrane prolipoproteins. Hydrolyzes -Xaa-Yaa-Zaa-|-(S,diacylglyceryl)Cys-, in which Xaa is hydrophobic (preferably Leu), and Yaa (Ala or Ser) and Zaa (Gly or Ala) have small, neutral side chains.
  Location: Cell inner membrane; Multi-pass membrane protein
  Evidence for the pathway: by sequence model

Pathway: lipoprotein biosynthesis (signal peptide cleavage) (protein modification) in Shigella flexneri.
